# CTTN
Organism: Homo sapiens
Identifier: Q14247
Protein name: Src substrate cortactin

Regulation collected from pathway and interaction resources:
SRC (Proto-oncogene tyrosine-protein kinase Src) inhibits (majority of sources) or activates CTTN [Adhesome, BEL-Large-Corpus, CA1, Cui2007, HPRD, HPRD-phos, InnateDB, KEGG, KEGG-MEDICUS, NetworKIN, PhosphoPoint, PhosphoSite, REACH, RLIMS-P, SIGNOR, Sparser, Wang, dbPTM, iPTMnet, phosphoELM; PMID 11389697, 7680654, 9683637, 9748248, 10921917, 16497976, 17016520, 17287340, 17389395, 18088087, 18491316, 18669648, 18707149, 19413330, 20068231, 12522270, 15169891, 15592455, 17570479, 16212419, 12601080, 16162656, 17292556, 19273217, 19419567, 22761768, 22823952, 22952866, 24465712, 24675741, 25077552, 25682866, 26142315, 27009365, 27603901, 27758765, 28522963, 28769876, 29172953, 29515177, 32498343, 19534553, 19690332]
FER (Tyrosine-protein kinase Fer) activates CTTN [HPRD, HPRD-phos, NCI-PID, PhosphoPoint, PhosphoSite, Sparser, Wang, iPTMnet, phosphoELM; PMID 10921917, 16497976, 17016520, 17287340, 17389395, 18088087, 18491316, 18669648, 18707149, 19413330, 20068231, 9748248, 9722593, 12522270, 15169891, 15592455, 16176974, 29172953]
PAK1 (Serine/threonine-protein kinase PAK 1) activates CTTN [Adhesome, HPRD, InnateDB, PhosphoSite, REACH, RLIMS-P, Reactome, SIGNOR, SPIKE, Sparser, Wang, iPTMnet, phosphoELM; PMID 12453877, 16854367, 18344974, 24859002, 30562756, 20444238, 21079800, 26490115, 27135389, 29152154, 29172953]
PTK2B (Protein-tyrosine kinase 2-beta) activates CTTN [PhosphoNetworks, PhosphoSite, REACH, SIGNOR, Sparser, Wang; PMID 18387954, 21696810, 24465712, 25077552, 25198505, 25682866, 29133485, 29643476, 30837395, 34088320, 9748248]
CDK2 (Cyclin-dependent kinase 2) acts on CTTN [HPRD, NetworKIN, PhosphoSite, iPTMnet, phosphoELM; PMID 17570479, 10537323, 20444238, 21079800, 21856159, 24188565, 24867096, 26490115, 27363897]
MAPK3 (Mitogen-activated protein kinase 3) activates CTTN [HPRD, PhosphoNetworks, PhosphoSite, SIGNOR, iPTMnet, phosphoELM; PMID 10537323, 15144186, 16964243, 17081983, 18088087, 20444238, 21079800]
SYK (Tyrosine-protein kinase SYK) activates CTTN [Adhesome, BioGRID, HPRD, InnateDB, Lit-BM-17, PhosphoPoint, PhosphoSite, REACH, SPIKE, Sparser, Wang; PMID 10438543, 11389697, 8636079, 25241761, 27758765, 28306714, 16189514]
PRKD1 (Serine/threonine-protein kinase D1) inhibits CTTN [HPRD, PhosphoSite, REACH, RLIMS-P, SIGNOR, Sparser, iPTMnet; PMID 19038333, 20363754, 21680539, 26490115, 29152154, 31727638]
PRKD3 (Serine/threonine-protein kinase D3) acts on CTTN [PhosphoSite; PMID 19038333, 20363754, 24753582, 27179075, 31727638]
HDAC6 (Protein deacetylase HDAC6) activates CTTN [HINT, IntAct, SPIKE; PMID 17643370, 21220424, 21847094, 33961781]
MAP2K1 (Dual specificity mitogen-activated protein kinase kinase 1) acts on CTTN [PhosphoSite; PMID 10537323, 15144186, 15302935, 17081983]
MAPK1 (Mitogen-activated protein kinase 1) activates CTTN [Adhesome, HPRD, NetworKIN, PhosphoNetworks, PhosphoSite, SIGNOR, Wang, iPTMnet, phosphoELM; PMID 22514278, 17570479, 20444238, 21079800]
ABL1 (Tyrosine-protein kinase ABL1) activates CTTN [HPRD, PhosphoSite, RLIMS-P, SIGNOR, SPIKE, iPTMnet, phosphoELM; PMID 20861316, 17306540, 20841568]
FGFR1 (Fibroblast growth factor receptor 1) inhibits CTTN [HPRD, PhosphoNetworks, PhosphoPoint, PhosphoSite, SIGNOR, iPTMnet, phosphoELM; PMID 12601080, 15592455, 15951569]
PAK3 (Serine/threonine-protein kinase PAK 3) activates CTTN [REACH, Reactome, Sparser, Wang, phosphoELM; PMID 16854367, 26490115, 29152154]
PTPN1 (Tyrosine-protein phosphatase non-receptor type 1) activates CTTN [Adhesome, DEPOD, REACH, SIGNOR, SPIKE; PMID 18387954, 18515860, 27824079]
ABL2 (Tyrosine-protein kinase ABL2) activates CTTN [SPIKE, iPTMnet; PMID 17306540, 20841568]
ACTA1 (Actin, alpha skeletal muscle) activates CTTN [HPRD, Wang; PMID 11018051, 7680654]
ACTB (Actin, cytoplasmic 1) activates CTTN [Adhesome, KEGG, Wang; PMID 11018051, 7680654]
CTTNBP2 (Cortactin-binding protein 2) activates CTTN [HPRD, SIGNOR; PMID 9813110, 22262902]
FYN (Tyrosine-protein kinase Fyn) activates CTTN [PhosphoNetworks, PhosphoSite, RLIMS-P, Sparser, Wang; PMID 27363897, 29172953]
MYLK (Myosin light chain kinase, smooth muscle) acts on CTTN [BioGRID, HPRD, Lit-BM-17, PhosphoPoint; PMID 12408982, 25241761]
NCK1 (SH2/SH3 adapter protein NCK1) acts on CTTN [ELM, REACH; PMID 20971703, 23552693]
PAK2 (Serine/threonine-protein kinase PAK 2) activates CTTN [InnateDB, Reactome, SPIKE, Wang; PMID 12453877, 18344974]
PKD1 (Polycystin-1) acts on CTTN [Adhesome, REACH, Sparser; PMID 17707375, 21680539]
PTK2 (Focal adhesion kinase 1) inhibits (majority of sources) or activates CTTN [Adhesome, REACH, RLIMS-P, SIGNOR, Sparser, Wang; PMID 17893324, 22952866]
PXN (Paxillin) activates CTTN [Adhesome, Lit-BM-17, Wang; PMID 15719014, 25241761]
AKT1 (RAC-alpha serine/threonine-protein kinase) activates CTTN [PhosphoNetworks, RLIMS-P, Wang; PMID 25247763]
ATM (Serine-protein kinase ATM) acts on CTTN [PhosphoSite, REACH, Sparser; PMID 30562756]
CAPN1 (Calpain-1 catalytic subunit) inhibits CTTN [Adhesome, Wang; PMID 9235918]
CDK1 (Cyclin-dependent kinase 1) acts on CTTN [HPRD, NetworKIN, PhosphoSite, iPTMnet, phosphoELM; PMID 17570479]
CDK5 (Cyclin-dependent kinase 5) activates CTTN [PhosphoNetworks, REACH, Wang; PMID 30570111]
CTTNBP2NL (CTTNBP2 N-terminal-like protein) activates CTTN [SIGNOR; PMID 23015759]
DIP2A (Disco-interacting protein 2 homolog A) activates CTTN [SIGNOR; PMID 31600191]
GRIN1+GRIN2A complex activates CTTN [SIGNOR; PMID 14684878]
GRIN1+GRIN2B complex activates CTTN [SIGNOR; PMID 14684878]
GRIN1+GRIN2C complex activates CTTN [SIGNOR; PMID 14684878]
GRIN1+GRIN2D complex activates CTTN [SIGNOR; PMID 14684878]
GSK3B (Glycogen synthase kinase-3 beta) activates CTTN [NetworKIN, PhosphoNetworks, Wang; PMID 17570479]
IGF1R (Insulin-like growth factor 1 receptor) activates CTTN [NetworKIN, PhosphoNetworks, Wang; PMID 17570479]
MET (Hepatocyte growth factor receptor) activates CTTN [HPRD, PhosphoNetworks, PhosphoPoint, SPIKE, Wang; PMID 11439336]
PRKCD (Protein kinase C delta type) activates CTTN [PhosphoSite, SIGNOR, iPTMnet; PMID 26490115]
PTPN6 (Tyrosine-protein phosphatase non-receptor type 6) inhibits CTTN [SIGNOR; PMID 34088320]
PTPRG (Receptor-type tyrosine-protein phosphatase gamma) inhibits CTTN [SIGNOR; PMID 25624455]
RAC1 (Ras-related C3 botulinum toxin substrate 1) activates CTTN [Adhesome, Wang; PMID 9683637]
TNK2 (Activated CDC42 kinase 1) activates CTTN [RLIMS-P, Wang; PMID 22952966]
Signalling regulators without a cited paper, each activates CTTN: AGRN, ARHGEF6, ARHGEF7, AURKB, CDC42, CSNK2A2, DAG1, DMD, FGF10, GIT2, GRK2, ITGA1, ITGB1, JAK2, LAMA1, LAMA2, LAMA3, LAMA4, LAMA5, LAMB1, LAMB2, LAMB3, LAMC1, LAMC2, LAMC3, MAP3K7, MAP4K5, PAK5, PAK6, PDPK1, PRKCZ, PTN, RET, STK24, TGFBR2, THPO, TNNI3K [Wang]; BMPR1B, BMX, CAMK2D, CDK3, CDK4, CDK7, CDKL3, CSK, CSNK1A1, DDR2, DYRK4, FGFR2, FGFR4, FGR, LCK, MAP2K4, PAK4, PIM1, PRKACA, PRKCA, PRKCH, RPS6KA2, RPS6KB1, SCYL2, STK38, STK38L, STYK1, WEE1, YES1, ZAP70 [PhosphoNetworks, Wang]; NCOA1 [KEGG]
Signalling regulators without a cited paper, each inhibits CTTN: CAPN2 [Wang]
Signalling regulators without a cited paper, each acts on CTTN: CHEK1, PRKCI [PhosphoSite, iPTMnet]; EPHB2 [PhosphoPoint]; PRKAA1, PRKD2 [PhosphoSite]
STAT3 (Signal transducer and activator of transcription 3) induces transcription of CTTN [ExTRI, NTNU.Curated; PMID 19684620]
STAT6 (Signal transducer and activator of transcription 6) regulates transcription of CTTN [PAZAR; PMID 21828071]
hsa-miR-542-3p targets the mRNA of CTTN [miRTarBase; PMID 26952924]
Phosphorylation at Ser113 by PAK1 [PhosphoSite, REACH, RLIMS-P, Reactome, Sparser; PMID 24859002, 27135389, 29172953]; PAK3 [KEA, REACH, Reactome, Sparser; PMID 16854367, 26490115, 29152154]; ATM [PhosphoSite, REACH, Sparser; PMID 30562756]
Phosphorylation at Ser150 by PAK3 [KEA; PMID 16854367]
Phosphorylation at Ser261 by PRKCI [PhosphoSite]
Phosphorylation at Ser282 by PAK3 [KEA; PMID 16854367]
Phosphorylation at Tyr297 by SRC [HPRD, PhosphoSite, phosphoELM]
Phosphorylation at Ser298 by PRKD1 [PhosphoSite, REACH, RLIMS-P, SIGNOR, Sparser; PMID 19038333, 20363754, 21680539, 29152154, 31727638]; PRKD3 [PhosphoSite]; CHEK1 [PhosphoSite]; PRKD2 [PhosphoSite]
Phosphorylation at Ser311 by PRKD1 [HPRD, PhosphoSite]
Phosphorylation at Tyr334 by SRC [PhosphoSite]
Phosphorylation at Ser348 by PRKD1 [PhosphoSite, REACH, SIGNOR, Sparser; PMID 19038333, 21680539]
Phosphorylation at Ser368 by MAP2K1 [KEA; PMID 10537323, 15144186, 15302935, 17081983]; MAPK3 [HPRD, PhosphoNetworks, PhosphoSite, phosphoELM]; MAPK1 [HPRD, PhosphoNetworks, PhosphoSite, phosphoELM]; PAK1 [HPRD, PhosphoSite, phosphoELM]; CDK1 [HPRD, PhosphoSite, phosphoELM]; CDK2 [HPRD, PhosphoSite, phosphoELM]
Phosphorylation at Ser381 by MAP2K1 [KEA; PMID 10537323, 15302935, 17081983]; MAPK3 [HPRD, PhosphoNetworks, PhosphoSite, phosphoELM]; MAPK1 [HPRD, PhosphoNetworks, PhosphoSite, phosphoELM]; PAK1 [HPRD, PhosphoSite, phosphoELM]
Phosphorylation at Tyr384 by SRC [HPRD, KEA, PhosphoSite, phosphoELM; PMID 16497976, 17016520, 17287340, 17389395, 18088087, 18491316, 18669648, 18707149, 19413330, 20068231, 9748248, 10921917, 12522270, 15169891]; FER [HPRD, KEA, PhosphoSite, phosphoELM; PMID 16497976, 17016520, 17287340, 17389395, 18088087, 18491316, 18669648, 18707149, 19413330, 20068231, 9748248, 10921917, 12522270, 15169891]
Phosphorylation at Thr401 by PRKAA1 [PhosphoSite]
Phosphorylation at Ser405 by MAPK3 [KEA, PhosphoSite, SIGNOR, phosphoELM; PMID 10537323, 15144186, 17081983, 18088087, 20444238, 21079800]; PAK1 [PhosphoSite, REACH, SIGNOR, Sparser; PMID 20444238, 21079800, 26490115, 29152154]; MAP2K1 [KEA; PMID 10537323, 15144186, 15302935, 17081983]; MAPK1 [KEA, PhosphoSite, SIGNOR; PMID 17570479, 20444238, 21079800]; PRKCD [PhosphoSite, SIGNOR; PMID 26490115]; CDK1 [KEA, PhosphoSite; PMID 17570479]; CDK2 [PhosphoSite]
Phosphorylation at Tyr409 by FGFR1 [HPRD, KEA, PhosphoNetworks, PhosphoSite, phosphoELM; PMID 12601080, 15592455, 15951569]
Phosphorylation at Ser418 by MAPK3 [KEA, PhosphoSite, SIGNOR, phosphoELM; PMID 10537323, 16964243, 17081983, 18088087, 20444238, 21079800]; PAK1 [PhosphoSite, REACH, RLIMS-P, SIGNOR, Sparser; PMID 20444238, 21079800, 26490115, 29152154]; MAP2K1 [KEA; PMID 10537323, 15302935, 17081983]; MAPK1 [PhosphoSite, SIGNOR; PMID 20444238, 21079800]; PRKCD [SIGNOR; PMID 26490115]
Dephosphorylation at Tyr421 by PTPN1 [SIGNOR; PMID 27824079]; PTPN6 [SIGNOR; PMID 34088320]
Phosphorylation at Tyr421 by SRC [HPRD, KEA, REACH, RLIMS-P, SIGNOR, Sparser, dbPTM; PMID 10921917, 16497976, 17016520, 17287340, 17389395, 18088087, 18491316, 18669648, 18707149, 19413330, 20068231, 9748248, 12522270, 15169891, 15592455, 17570479, 16162656, 17292556, 19273217, 19419567, 22761768, 22823952, 22952866, 24465712, 24675741, 25077552, 25682866, 26142315, 27009365, 27603901, 27758765, 28522963, 29172953, 29515177, 32498343, 19534553, 19690332]; FER [HPRD, KEA, NCI-PID, Sparser; PMID 10921917, 16497976, 17016520, 17287340, 17389395, 18088087, 18491316, 18669648, 18707149, 19413330, 20068231, 9748248, 12522270, 15169891, 15592455, 16176974, 29172953]; SYK [PhosphoSite, REACH, Sparser; PMID 27758765, 28306714]; PTK2 [REACH, RLIMS-P, SIGNOR, Sparser; PMID 22952866]; PTK2B [PhosphoSite, REACH, SIGNOR, Sparser; PMID 29133485]; FYN [PhosphoSite, Sparser; PMID 29172953]
Phosphorylation at Tyr433 by SRC [HPRD, KEA, PhosphoSite, phosphoELM; PMID 9748248]
Dephosphorylation at Tyr446 by PTPN1 [DEPOD, SIGNOR; PMID 18387954]
Phosphorylation at Tyr446 by FGFR1 [KEA, SIGNOR, phosphoELM; PMID 12601080, 15592455, 15951569]; SRC [KEA, SIGNOR; PMID 17570479, 12601080]; PTPN1 [SIGNOR; PMID 18387954]; FYN [PhosphoSite, RLIMS-P; PMID 27363897]
Phosphorylation at Tyr449 by SRC [HPRD, KEA, PhosphoSite, phosphoELM; PMID 9748248]; ABL1 [HPRD, PhosphoSite, phosphoELM]
Phosphorylation at Tyr453 by FYN [PhosphoSite]
Phosphorylation at Tyr466 by SRC [KEA; PMID 10921917, 15169891, 17570479]; FER [KEA; PMID 10921917, 15169891]
Dephosphorylation at Tyr470 by PTPRG [SIGNOR; PMID 25624455]
Phosphorylation at Tyr470 by SRC [BEL-Large-Corpus, HPRD, KEA, PhosphoSite, REACH, SIGNOR, Sparser, phosphoELM; PMID 9748248, 17570479, 12601080, 17292556, 19273217, 22761768, 22823952, 22952866, 24465712, 25077552, 27009365, 28522963, 28769876, 29172953, 29515177, 32498343]; PTK2 [REACH, SIGNOR, Sparser; PMID 22952866]; PTK2B [PhosphoSite, SIGNOR, Sparser; PMID 29133485]; PTPRG [SIGNOR; PMID 25624455]; FYN [PhosphoSite, Sparser; PMID 29172953]
Phosphorylation at Tyr486 by SRC [BEL-Large-Corpus, HPRD, KEA, PhosphoSite, REACH, SIGNOR, Sparser, phosphoELM; PMID 9748248, 17570479, 12601080, 17292556, 19273217, 22761768, 22823952, 22952866, 24465712, 28522963, 32498343]; PTK2 [REACH, SIGNOR, Sparser; PMID 22952866]; PTK2B [PhosphoSite, SIGNOR, Sparser; PMID 29133485]; ABL1 [PhosphoSite, RLIMS-P, SIGNOR; PMID 20861316]; FYN [PhosphoSite]
Binding partners, no direction known: ANKZF1 [HPRD, SPIKE; PMID 16169070, 17145710]; ASAP1 [Adhesome, DOMINO, HINT, IntAct, LMPID, Lit-BM-17, SPIKE, Wang; PMID 16636290, 15719014, 17255943, 12672817, 17893324]; CHD3 [HPRD, SPIKE; PMID 16169070]; CRK [Adhesome, Wang; PMID 15263018]; CTNND1 [HINT, HPRD; PMID 12835311, 17576929]; CTTN [HINT, HPRD; PMID 16636290, 11018051, 12408982]; DNM1 [CA1, Cui2007, HPRD, Wang; PMID 7680654, 12419186]; DNM2 [Adhesome, DOMINO, HPRD, IntAct, Lit-BM-17, Wang; PMID 11018064, 12419186, 16474900, 16636290]; EGFR [HINT, IntAct, Lit-BM-17; PMID 24658140, 25402006, 31980649, 24797263]; GRB2 [Adhesome, HINT, HPRD, SPIKE; PMID 11439336, 19380743, 12577067, 21706016, 16189514]; HAX1 [Adhesome, HPRD; PMID 15159385]; KCNA2 [HINT, HPRD, Lit-BM-17; PMID 12151401, 17959782]; SDC3 [HPRD, SPIKE, Wang; PMID 9553134, 16189514]; SHANK1 [CA1, Cui2007, Wang; PMID 10433268]; SHANK2 [HPRD, Lit-BM-17; PMID 9742101]; SPRR2A [Lit-BM-17, SPIKE; PMID 18155796]; SVIL [Adhesome, HPRD; PMID 19109420]; TJP1 [HPRD, KEGG, Wang; PMID 11018051, 9792678]; WIPF1 [HPRD, Lit-BM-17, SPIKE; PMID 12620186, 17145710]

Intercellular roles and location: adhesion, cell adhesion, intracellular, intracellular intercellular related, plasma membrane
SIGNOR pathways: T cell activation
NetPath pathways: Epidermal growth factor receptor (EGFR); Fibroblast growth factor-1 (FGF1)